Protoporphyrin-IX biosynthesis in Cupriavidus metallidurans (strain ATCC 43123 / DSM 2839 / NBRC 102507 / CH34) (Ralstonia metallidurans)

Class: Porphyrin-containing compound metabolism

Sub-pathway: 5-aminolevulinate from L-glutamyl-tRNA(Glu)
Step 1 of 2: Glutamyl-tRNA reductase, gene hemA (Rmet_3200), UniProt Q1LIF4, EC 1.2.1.70
  (S)-4-amino-5-oxopentanoate + tRNA(Glu) + NADP(+) = L-glutamyl-tRNA(Glu) + NADPH + H(+) [RHEA:12344]
  Function: Catalyzes the NADPH-dependent reduction of glutamyl-tRNA(Glu) to glutamate 1-semialdehyde (GSA).
  Evidence for the pathway: by sequence model
Step 2 of 2: Glutamate-1-semialdehyde 2,1-aminomutase, gene hemL (Rmet_0667), UniProt Q1LQM3, EC 5.4.3.8
  (S)-4-amino-5-oxopentanoate = 5-aminolevulinate [RHEA:14265]
  Cofactors: pyridoxal 5'-phosphate
  Location: Cytoplasm
  Evidence for the pathway: by sequence model

Sub-pathway: coproporphyrinogen-III from 5-aminolevulinate
Step 4 of 4: Uroporphyrinogen decarboxylase, gene hemE (Rmet_3491), UniProt Q1LHL3, EC 4.1.1.37
  uroporphyrinogen III + 4 H(+) = coproporphyrinogen III + 4 CO2 [RHEA:19865]
  Location: Cytoplasm
  Evidence for the pathway: by sequence model
